# Secondary alcohol <=> Ketone
KEGG reaction R09468

## Equation
Secondary alcohol <=> Ketone

## Compounds
Ketone (C01450, COR2)
Secondary alcohol (C01612, CH2OR2)

## Substrate-product pairs
Ketone / Secondary alcohol (RC00955)

## Pathways
Cutin, suberine and wax biosynthesis (map00073)
Biosynthesis of secondary metabolites (map01110)

## Orthologs
midchain alkane hydroxylase (MAH1, CYP96A15, K15405): Arabidopsis CYP96A15
